Peptidoglycan biosynthesis in Histophilus somni (strain 129Pt) (Haemophilus somnus)

Class: Cell wall biogenesis

Member: D-alanine--D-alanine ligase, gene ddl (HS_0360), UniProt Q0I1D1, EC 6.3.2.4
  2 D-alanine + ATP = D-alanyl-D-alanine + ADP + phosphate + H(+) [RHEA:11224]
  Cofactors: Mg(2+), Mn(2+)
  Location: Cytoplasm
  Function: Cell wall formation.
  Evidence for the pathway: by sequence model
Member: Phospho-N-acetylmuramoyl-pentapeptide-transferase, gene mraY (HS_0355), UniProt Q0I1D6, EC 2.7.8.13
  UDP-N-acetyl-alpha-D-muramoyl-L-alanyl-gamma-D-glutamyl-meso-2,6-diaminopimeloyl-D-alanyl-D-alanine + di-trans,octa-cis-undecaprenyl phosphate = di-trans,octa-cis-undecaprenyl diphospho-N-acetyl-alpha-D-muramoyl-L-alanyl-D-glutamyl-meso-2,6-diaminopimeloyl-D-alanyl-D-alanine + UMP [RHEA:28386]
  Cofactors: Mg(2+)
  Location: Cell inner membrane; Multi-pass membrane protein
  Function: Catalyzes the initial step of the lipid cycle reactions in the biosynthesis of the cell wall peptidoglycan: transfers peptidoglycan precursor phospho-MurNAc-pentapeptide from UDP-MurNAc-pentapeptide onto the lipid carrier undecaprenyl phosphate, yielding undecaprenyl-pyrophosphoryl-MurNAc-pentapeptide, known as lipid I.
  Evidence for the pathway: by sequence model
Member: UDP-N-acetylglucosamine 1-carboxyvinyltransferase, gene murA (HS_1167), UniProt Q0I3X9, EC 2.5.1.7
  phosphoenolpyruvate + UDP-N-acetyl-alpha-D-glucosamine = UDP-N-acetyl-3-O-(1-carboxyvinyl)-alpha-D-glucosamine + phosphate [RHEA:18681]
  Location: Cytoplasm
  Evidence for the pathway: by sequence model
Member: UDP-N-acetylmuramate--L-alanine ligase, gene murC (HS_0359), UniProt Q0I1D2, EC 6.3.2.8
  UDP-N-acetyl-alpha-D-muramate + L-alanine + ATP = UDP-N-acetyl-alpha-D-muramoyl-L-alanine + ADP + phosphate + H(+) [RHEA:23372]
  Location: Cytoplasm
  Evidence for the pathway: by sequence model
Member: UDP-N-acetylmuramoyl-L-alanyl-D-glutamate--2,6-diaminopimelate ligase, gene murE (HS_0353), UniProt Q0I1D8, EC 6.3.2.13
  UDP-N-acetyl-alpha-D-muramoyl-L-alanyl-D-glutamate + meso-2,6-diaminopimelate + ATP = UDP-N-acetyl-alpha-D-muramoyl-L-alanyl-gamma-D-glutamyl-meso-2,6-diaminopimelate + ADP + phosphate + H(+) [RHEA:23676]
  Cofactors: Mg(2+)
  Location: Cytoplasm
  Function: Catalyzes the addition of meso-diaminopimelic acid to the nucleotide precursor UDP-N-acetylmuramoyl-L-alanyl-D-glutamate (UMAG) in the biosynthesis of bacterial cell-wall peptidoglycan.
  Evidence for the pathway: by sequence model
Member: UDP-N-acetylglucosamine--N-acetylmuramyl-(pentapeptide) pyrophosphoryl-undecaprenol N-acetylglucosamine transferase, gene murG (HS_0358), UniProt Q0I1D3, EC 2.4.1.227
  di-trans,octa-cis-undecaprenyl diphospho-N-acetyl-alpha-D-muramoyl-L-alanyl-D-glutamyl-meso-2,6-diaminopimeloyl-D-alanyl-D-alanine + UDP-N-acetyl-alpha-D-glucosamine = di-trans,octa-cis-undecaprenyl diphospho-[N-acetyl-alpha-D-glucosaminyl-(1->4)]-N-acetyl-alpha-D-muramoyl-L-alanyl-D-glutamyl-meso-2,6-diaminopimeloyl-D-alanyl-D-alanine + UDP + H(+) [RHEA:31227]
  Location: Cell inner membrane; Peripheral membrane protein; Cytoplasmic side
  Function: Cell wall formation. Catalyzes the transfer of a GlcNAc subunit on undecaprenyl-pyrophosphoryl-MurNAc-pentapeptide (lipid intermediate I) to form undecaprenyl-pyrophosphoryl-MurNAc-(pentapeptide)GlcNAc (lipid intermediate II).
  Evidence for the pathway: by sequence model
Member: Glutamate racemase, gene murI (HS_1453), UniProt Q0I5M2, EC 5.1.1.3
  L-glutamate = D-glutamate [RHEA:12813]
  Function: Provides the (R)-glutamate required for cell wall biosynthesis.
  Evidence for the pathway: by sequence model
